Biosynthesis of alginate in Pseudomonas aeruginosa PAO1

Organism: Pseudomonas aeruginosa PAO1 (NCBI taxon 208964)
Biosynthetic class: saccharide
Locus: AE004091.2, positions 3962825-3979476
Annotation: completeness unknown, quality questionable.

Compounds
alginate: C22H33O23-, 665.1418 Da; SMILES [C@@H]1([C@@H]([C@H](OC([C@H]1O)O)C(=O)O)O)O.C(=O)[C@H]([C@H]([C@@H]([C@H](C(=O)[O-])O)O)O)O.OC1O[C@@H]([C@H]([C@@H]([C@@H]1OC(C)=O)OC(C)=O)O)C(O)=O; bioactivity: antioxidant; database ids pubchem:25202446, pubchem:131704328

Genes, in cluster order
algD (PA3540, AAG06928.1; 436 aa, + strand): GDP-mannose 6-dehydrogenase AlgD. predicted role: biosynthetic, additional
alg8 (PA3541, AAG06929.1; 494 aa, + strand): alginate biosynthesis protein Alg8
alg44 (PA3542, AAG06930.1; 389 aa, + strand): alginate biosynthesis protein Alg44
algK (PA3543, AAG06931.1; 475 aa, + strand): alginate biosynthetic protein AlgK precursor. predicted role: other
algE (PA3544, AAG06932.1; 490 aa, + strand): Alginate production outer membrane protein AlgE precursor
algG (PA3545, AAG06933.1; 543 aa, + strand): alginate-c5-mannuronan-epimerase AlgG
algX (PA3546, AAG06934.1; 474 aa, + strand): alginate biosynthesis protein AlgX
algL (PA3547, AAG06935.1; 367 aa, + strand): poly(beta-d-mannuronate) lyase precursor AlgL
algI (PA3548, AAG06936.1; 520 aa, + strand): alginate o-acetyltransferase AlgI
algJ (PA3549, AAG06937.1; 391 aa, + strand): alginate o-acetyltransferase AlgJ
algF (PA3550, AAG06938.1; 216 aa, + strand): alginate o-acetyltransferase AlgF
algA (PA3551, AAG06939.1; 481 aa, + strand): phosphomannose isomerase / guanosine 5'-diphospho-D-mannose pyrophosphorylase. predicted role: biosynthetic, additional; domains NTP_transf_3, MannoseP_isomer

References: PMID 7686997